Regulon: IscR regulon
Species: Moritella sp. PE36
Database: RegPrecise 3
Biological process: Iron-sulfur cluster biogenesis
Effector: Iron-sulfur cluster redox state
Regulator family: Rrf2
Regulator locus tag: PE36_21624
Regulog: IscR - Psychromonadaceae/Aeromonadales
Regulator type: Transcription factor
Regulation mode: activator (repressor)
Size: 9 genes in 2 operons
Method: comparative genomics reconstruction; positions are relative to the first gene's start codon

Regulated operons:
- iscR-iscS-iscU-iscA-hscB-hscA-fdx-yfhJ. Sites: ATACCTGAGTAAATTAGTCAGGTAT at -87 (score 6.9); ATACTTGACCATTTCAGTCGGGTAT at -62 (score 7.1). Genes: iscR (PE36_21624): Iron-sulfur cluster regulator IscR; iscS (PE36_21619): Cysteine desulfurase (EC 2.8.1.7), IscS subfamily; iscU (PE36_21614): Iron-sulfur cluster assembly scaffold protein IscU; iscA (PE36_21609): Iron binding protein IscA for iron-sulfur cluster assembly; hscB (PE36_21604): Chaperone protein HscB; hscA (PE36_21599): Chaperone protein HscA; fdx (PE36_21594): ferredoxin, 2Fe-2S type, ISC system; yfhJ (PE36_21589): putative Fe-S cluster assembly protein.
- erpA. Site: ATAGTTGACTGAATTAGTCAGGTAT at -67 (score 7.2). Genes: erpA (PE36_05088): ErpA, essential respiratory protein A / probable iron binding protein from the HesB_IscA_SufA family.
